Reaction: typhasterol,NADPH---hemoprotein reductase:oxygen oxidoreductase (lactonizing, 7-oxatyphasterol-forming)
KEGG reaction R08841

Equation:
Typhasterol + [Reduced NADPH---hemoprotein reductase] + Oxygen <=> 7-Oxatyphasterol + [Oxidized NADPH---hemoprotein reductase] + 2 H2O

Compounds:
  H2O (C00001, H2O)
  Oxygen (C00007, O2)
  [Reduced NADPH---hemoprotein reductase] (C03024)
  [Oxidized NADPH---hemoprotein reductase] (C03161)
  Typhasterol (C15793, C28H48O4)
  7-Oxatyphasterol (C17735, C28H48O5)

Substrate-product pairs:
  Typhasterol / 7-Oxatyphasterol (RC01504)

Pathways:
  Brassinosteroid biosynthesis (map00905)

Enzymes:
  brassinolide synthase (EC 1.14.14.180)
  (EC 1.14.14.-)

Orthologs:
  brassinosteroid 6-oxygenase / brassinolide synthase (CYP85A2, BR6OX2, K12640): Arabidopsis BR6OX2

Cross-references:
  RHEA: 70022

References:
  Katsumata T et al. Arabidopsis CYP85A2 catalyzes lactonization reactions in the biosynthesis of 2-deoxy-7-oxalactone brassinosteroids. Biosci Biotechnol Biochem 72:2110-7 (2008) PMID:18685225
